AduR regulon
Rhizobium etli CFN 42, RegPrecise 3

Biological process: Adenosine utilization
Effector: Adenosine
Regulator family: LacI
Regulator locus tag: RHE_CH03414
Regulog: AduR - Rhizobiales
Regulator type: Transcription factor
Size: 7 genes in 1 operons
Method: comparative genomics reconstruction; positions are relative to the first gene's start codon

Regulated operons:
Operon aduR-aduA-aduB-aduC-aduD-aduH-ade
  Site: CTGATTAAACGATTAATCAG at -32 (score 7.2)
  aduR (RHE_CH03414): Predicted transcriptional regulator for adenosine utilization, LacI family
  aduA (RHE_CH03415): Predicted adenosine ABC transporter, substrate-binding protein
  aduB (RHE_CH03416): Predicted adenosine ABC transporter, permease component 1
  aduC (RHE_CH03417): Predicted adenosine ABC transporter, permease component 2
  aduD (RHE_CH03418): Predicted adenosine ABC transporter, ATP-binding protein
  aduH (RHE_CH03419): putative Adenosine hydrolase (EC 3.2.2.1)
  ade (RHE_CH03420): Adenine deaminase (EC 3.5.4.2)
